PPBPP1 (Homo sapiens): relations recorded in Comparative Toxicogenomics Database

PPBPP1 is affected by aflatoxin B1 [PMID 27153756]; progesterone [PMID 16888808]; valproic acid [PMID 29154799].